Schematic diagram of experimental workflow
Proteomic signatures of metronidazole-resistant Trichomonas vaginalis reveal novel proteins associated with drug resistance. Hsin-Chung Lin, et al. Parasit Vectors. 2020;13:274. PMC7268490, F1

A schematic diagram of experimental workflow. To explore the underlying mechanism of MTZ resistance, we conducted quantitative proteomic analysis to profile global proteomes of MTZ-S and MTZ-R parasites. iTRAQ combined with LC-MS/MS analysis were performed to identify the differentially expressed proteins in the MTZ-R proteome. Functional annotations, protein-protein interaction networks and pathway enrichment analysis of the differentially expressed proteins were analyzed by GO, STRING and GESA, respectively. Proteins potentially associated with MTZ resistance were selected for experimental validation

Automatic matches of the figure's words to Homo sapiens gene names (unchecked): HLA-DRB1, PLAT, REN
